Antidepressant-like effect of ginsenoside Rb1 on potentiating synaptic plasticity via the miR-134–mediated BDNF signaling pathway in a mouse model of chronic stress-induced depression
Antidepressant-like effect of ginsenoside Rb1 on potentiating synaptic plasticity via the miR-134–mediated BDNF signaling pathway in a mouse model of chronic stress-induced depression. Guoli Wang, et al. J Ginseng Res. 2022 May;46(3):376-386. PMC9120625, F6

Schematic diagram of the antidepressant-like effect of Rb1 by potentiating synaptic plasticity via the miR-134–mediated BDNF signaling pathway in a mouse model of chronic stress. Long-term chronic and unpredictable mild stress increase the expression of miR-134 in the mouse hippocampus. The highly expressed miR-134 inhibits the activity of BDNF, thereby inhibiting its receptor TrkB and its downstream PI3K–AKT and MAPK–ERK pathways. Inhibition of both pathways reduces the phosphorylation of the Ser9 site of GSK-3β and then promotes the activation of GSK-3β. Activated GSK-3β reduces the stability of β-catenin, alleviates its binding to CREB in the nucleus, and regulates transcription and expression of genes, such as BDNF, PSD-95, GAP-43, and MAP-2. However, Rb1 can inhibit the expression of miR-134 and rescue the negative effects of miR-134 on the BDNF signaling cascade pathway during chronic stress, promoting gene transcription and expression and increasing hippocampal synaptic plasticity. These molecular changes may be the basis for the antidepressant-like effects of Rb1.

Possible Homo sapiens genes, matched automatically to the figure's text: RB1, BDNF, GSK3B, CTNNB1
Possible Mus musculus genes, matched automatically to the figure's text: Rb1, Bdnf, Ctnnb1
